# ACBD6, acyl-CoA binding domain containing 6 (Homo sapiens)

Lipid-related gene in the LIPID MAPS Proteome Database (LMP004070). Gene ID 84320. UniProt Q9BR61.

Synonyms: -
Map Location: 1q25.1
Similarity: Contains 2 ANK repeats.
Similarity: Contains ACB (acyl-CoA-binding) domain.
GO function: fatty-acyl-CoA binding (IEA)
Domains: Acyl-CoA-binding protein, ACBP; Ankyrin repeat; Ankyrin repeat-containing domain; FERM/acyl-CoA-binding protein, 3-helical bundle